# (Gal)4 (Glc)1 (GlcNAc)3 (LFuc)1
KEGG glycan G01860

## Properties
  Mass: 1584.5
  Composition: (Gal)4 (Glc)1 (GlcNAc)3 (LFuc)1

## Cross-references
  CCSD
  GlyTouCan: G61624LR
  JCGGDB: JCGG-STR009023
